GCLC deficiency
KEGG variant 2729v1, Homo sapiens
Type: Loss of function
Gene: GCLC  glutamate-cysteine ligase catalytic subunit

[Variations]
  mutations; OmimVar: 606857

[Networks]
  Glutathione biosynthesis (nt06026)
  Ferroptosis (nt06525)

[Diseases]
  Anemia due to disorders of glutathione metabolism (H00668)

[References]
  Beutler E et al. The molecular basis of a case of gamma-glutamylcysteine synthetase deficiency. Blood 94:2890-4 (1999)
  Kang YP et al. Non-canonical Glutamate-Cysteine Ligase Activity Protects against Ferroptosis. Cell Metab 33:174-189.e7 (2021) doi:10.1016/j.cmet.2020.12.007
